Combined treatment of non‐small cell lung cancer using radiotherapy and immunotherapy: challenges and updates
Combined treatment of non‐small cell lung cancer using radiotherapy and immunotherapy: challenges and updates. Shijie Shang, et al. Cancer Commun (Lond). 2021 Nov;41(11):1086-1099. PMC8626591, F1

Radiotherapy‐induced effects on tumor cells. Radiotherapy (RT) induces immunogenic death of tumor cells which increases the release of tumor‐associated antigens (TAAs) and damage‐associated molecular patterns such as high‐mobility group box 1 (HMGB1) and adenosine triphosphate (ATP), and enhances the surface expression of calreticulin (CRT). Secretion promotes the activation and maturation of dendritic cells (DCs) through their corresponding receptors. DCs that sense cancer cell‐derived DNA induce interferon‐β (IFN‐β) production through the cyclic GMP‐AMP synthase (cGAS)‐ stimulator of interferon genes (STING) pathway. In turn, IFN‐β promotes the activation and maturation of DCs. DCs take up tumor‐associated antigens (TAAs) and migrate to draining lymph nodes and then present the TAAs on major histocompatibility complex class I (MHCI) to T cells through the T‐cell receptor (TCR), which requires the costimulatory molecules CD80/86‐CD28/cytotoxic T lymphocyte‐associated protein 4 (CTLA4) and CD40L‐CD40. Otherwise, these are not sufficient to cause T cell activation and proliferation in the absence of costimulatory signals. Activated T cells are transported to irradiated lesions and distant nonirradiated lesions through the blood circulation. At the same time, tumor cell immunogenic death leads to the release of cytokines, the immune‐promoting factors tumor necrosis factor‐α (TNF‐α) and interleukin‐2 (IL‐2) recruit activated T cells to kill tumor cells through upregulated MHCI, and the immunosuppressive factors such as TGF‐β and IL‐10 recruit immunosuppressive cells such as regulatory T cells (Tregs) and myeloid‐derived suppressor cells (MDSCs) to inhibit immune effects. However, activated T cells cause the apoptosis of Tregs and MDSCs through cytokines such as TNF‐α. Abbreviations: Radiotherapy, RT; tumor‐associated antigens, TAAs; high‐mobility group box 1, HMGB1; adenosine triphosphate, ATP; calreticulin, CRT; dendritic cells, DCs; interferon‐β, IFN‐β; cyclic GMP‐AMP synthase, cGAS; stimulator of interferon genes, STING; tumor‐associated antigens, TAAs; major histocompatibility complex class I, MHC1; T‐cell receptor, TCR; Cytotoxic T lymphocyte‐associated protein 4, CTLA4; tumor necrosis factor‐α, TNF‐α; interleukin‐2, IL‐2; Myeloid‐derived suppressor cells, MDSCs; P2X7 receptor, P2RX7; transforming growth factor‐β, TGF‐β; regulatory T cells, Tregs

Text mining of the figure suggests these Homo sapiens genes: HMGB1, P2RX7, CD40, CD80
